Organism: Arabidopsis thaliana
Source: AGRIS AtRegNet

Targets (1):
- REV (AT5G60690), Homeobox-leucine zipper family protein / lipid-binding START domain-containing protein: direct, Taylor-Teeples et al. 2014, PMID 25533953

Regulon: TOE2 regulon
Regulator gene: AT5G60120, target of early activation tagged (EAT) 2
